MNXR206802: reaction in the MetaNetX namespace

Reaction: hydrogencarbonate (MNXM1094693) [side 1] + rosuvastatin (MNXM1368486) [side 2] = hydrogencarbonate (MNXM1094693) [side 2] + rosuvastatin (MNXM1368486) [side 1]
Mass and charge balanced. Transport between compartments.
Compounds:
- hydrogencarbonate (MNXM1094693; chebi:17544), CHO3, charge -1, SMILES [H]OC(=O)[O-]
- rosuvastatin (MNXM1368486; chebi:38545), C22H28FN3O6S, charge 0, SMILES CC(C)C1=NC(N(C)S(C)(=O)=O)=NC(C2=CC=C(F)C=C2)=C1/C=C/[C@@H](O)C[C@@H](O)CC(=O)O

The same reaction in each source database:
- VMH RSVtu: Bicarbonate [cytosol] + rosuvastatin [extracellular] => Bicarbonate [extracellular] + rosuvastatin [cytosol]
